Organism: Homo sapiens

Complexes listed under this subunit:
1. [this subunit] x6 [PDB; PDB:8b10]

Subunit: SHANK2